Module M123: carbohydrate metabolic process
Bacillus subtilis subsp. subtilis str. 168, Abasy Atlas

Enriched processes: carbohydrate metabolic process (GO:0005975, q = 4.9e-04); peptidoglycan turnover (GO:0009254, q = 4.1e-02)
Method: natural decomposition of the regulatory network into locally independent modules

Genes:
- murQ: N-acetylmuramic acid 6-phosphate etherase
- nagZ
- ybbC: hypothetical protein
- ybbE: hypothetical protein
- ybbF: PTS system EIIBC component YbbF
- ybbH: RpiR family transcriptional regulator
